MNXR143380: Sink pchol hs 18 2 18 1(c)

Reaction: Phosphatidylcholine (homo sapiens, C18:2, C18:1) [side 1] = Phosphatidylcholine (homo sapiens, C18:2, C18:1) [side 2]
Mass and charge balanced. Transport between compartments.
Compounds:
- Phosphatidylcholine (homo sapiens, C18:2, C18:1) (MNXM147596; biggM:pchol_hs_18_2_18_1)

The same reaction in each source database:
- BiGG SK_pchol_hs_18_2_18_1_c (Sink pchol hs 18 2 18 1(c)): Phosphatidylcholine (homo sapiens, C18:2, C18:1) [model boundary] = Phosphatidylcholine (homo sapiens, C18:2, C18:1) [cytosol]
